DYNLT1: innate immunity interactions
Curated in InnateDB. Organism: Homo sapiens.

- RAD21 interacts with DYNLT1 (physical association). two hybrid, PMID 22145905